Equation: L-tryptophan + H2O = indole + pyruvate + NH4(+)
Left side:
- L-tryptophan [L-tryptophan zwitterion]: CHEBI:57912; formula C11H12N2O2, charge 0; SMILES [NH3+][C@@H](Cc1c[nH]c2ccccc12)C(=O)[O-]
- H2O [water]: CHEBI:15377; formula H2O, charge 0; SMILES O
Right side:
- indole [1H-indole]: CHEBI:16881; formula C8H7N, charge 0; SMILES c1ccc2[nH]ccc2c1
- pyruvate: CHEBI:15361; formula C3H3O3, charge -1; SMILES CC(=O)C(=O)[O-]
- NH4(+) [ammonium]: CHEBI:28938; formula H4N, charge 1; SMILES [NH4+]
Reaction SMILES (left to right): [NH3+][C@@H](CC1=CNC2=C1C=CC=C2)C(=O)[O-].[H]O[H]>>C1=CC2=C/C=C\C=C\2N1.CC(=O)C(=O)[O-].[H][N+]([H])([H])[H]
Status: approved, chemically balanced.

Enzymes curated in Swiss-Prot (56 proteins, 55 organisms):
- Aeromonas hydrophila subsp. hydrophila (strain ATCC 7966 / DSM 30187 / BCRC 13018 / CCUG 14551 / JCM 1027 / KCTC 2358 / NCIMB 9240 / NCTC 8049): tnaA (A0KJP3; by sequence model)
- Aeromonas salmonicida (strain A449): tnaA (A4SNA7; by sequence model)
- Aeropyrum pernix (strain ATCC 700893 / DSM 11879 / JCM 9820 / NBRC 100138 / K1): tnaA (Q9YCI2)
- Caldanaerobacter subterraneus subsp. tengcongensis (strain DSM 15242 / JCM 11007 / NBRC 100824 / MB4) (Thermoanaerobacter tengcongensis): tnaA (Q8R9K5; by sequence model)
- Chromobacterium violaceum (strain ATCC 12472 / DSM 30191 / JCM 1249 / CCUG 213 / NBRC 12614 / NCIMB 9131 / NCTC 9757 / MK): tnaA (Q7NYV9; by sequence model)
- Citrobacter koseri (strain ATCC BAA-895 / CDC 4225-83 / SGSC4696): tnaA (A8AKE2; by sequence model)
- Clostridium tetani (strain Massachusetts / E88): tnaA (Q894M8; by sequence model)
- Escherichia coli (strain 55989 / EAEC): tnaA (B7L853; by sequence model)
- Escherichia coli (strain ATCC 8739 / DSM 1576 / NBRC 3972 / NCIMB 8545 / WDCM 00012 / Crooks): tnaA (B1IX30; by sequence model)
- Escherichia coli (strain K12 / DH10B): tnaA (B1X9T7; by sequence model)
- Escherichia coli (strain K12 / MC4100 / BW2952): tnaA (C4ZYY6; by sequence model)
- Escherichia coli (strain K12): tnaA (P0A853)
- Escherichia coli (strain SE11): tnaA (B6I3U1; by sequence model)
- Escherichia coli (strain SMS-3-5 / SECEC): tnaA (B1LL35; by sequence model)
- Escherichia coli O127:H6 (strain E2348/69 / EPEC): tnaA (B7UMH5; by sequence model)
- Escherichia coli O139:H28 (strain E24377A / ETEC): tnaA (A7ZTR3; by sequence model)
- Escherichia coli O157:H7: tnaA (Q8XB34)
- Escherichia coli O157:H7 (strain EC4115 / EHEC): tnaA (B5YXB2; by sequence model)
- Escherichia coli O17:K52:H18 (strain UMN026 / ExPEC): tnaA (B7NF25; by sequence model)
- Escherichia coli O45:K1 (strain S88 / ExPEC): tnaA (B7MGC9; by sequence model)
- Escherichia coli O6:H1 (strain CFT073 / ATCC 700928 / UPEC): tnaA (Q8FBV2; by sequence model)
- Escherichia coli O6:K15:H31 (strain 536 / UPEC): tnaA (Q0TB00; by sequence model)
- Escherichia coli O7:K1 (strain IAI39 / ExPEC): tnaA (B7NR10; by sequence model)
- Escherichia coli O8 (strain IAI1): tnaA (B7M560; by sequence model)
- Escherichia coli O81 (strain ED1a): tnaA (B7N212; by sequence model)
- Escherichia coli O9:H4 (strain HS): tnaA (A8A6H0; by sequence model)
- Escherichia fergusonii (strain ATCC 35469 / DSM 13698 / CCUG 18766 / IAM 14443 / JCM 21226 / LMG 7866 / NBRC 102419 / NCTC 12128 / CDC 0568-73): tnaA (B7LK50; by sequence model)
- Haemophilus influenzae: tnaA (O07674)
- Haemophilus influenzae (strain 86-028NP): tnaA (Q4QML4; by sequence model)
- Halobacterium salinarum (strain ATCC 29341 / DSM 671 / R1): tnaA (B0R7Q6; by sequence model)
- Halobacterium salinarum (strain ATCC 700922 / JCM 11081 / NRC-1) (Halobacterium halobium): tnaA (Q9HMV2)
- Histophilus somni (strain 129Pt) (Haemophilus somnus): tnaA (Q0I3R5; by sequence model)
- Histophilus somni (strain 2336) (Haemophilus somnus): tnaA (B0UTZ3; by sequence model)
- Hyphomonas neptunium (strain ATCC 15444): tnaA (Q0C406; by sequence model)
- Klebsiella aerogenes (Enterobacter aerogenes): tnaA (Q59342)
- Nitratidesulfovibrio vulgaris (strain ATCC 29579 / DSM 644 / CCUG 34227 / NCIMB 8303 / VKM B-1760 / Hildenborough) (Desulfovibrio vulgaris): tnaA (Q729Z3; by sequence model)
- Nitratidesulfovibrio vulgaris (strain DP4) (Desulfovibrio vulgaris): tnaA (A1VC86; by sequence model)
- Pasteurella multocida (strain Pm70): tnaA (Q9CL27)
- Photorhabdus laumondii subsp. laumondii (strain DSM 15139 / CIP 105565 / TT01) (Photorhabdus luminescens subsp. laumondii): tnaA (Q7N8C9; by sequence model)
- Proteus inconstans: tnaA (Q9ZNA8)
- Proteus vulgaris: tnaA (P28796)
- Rhodobacter capsulatus (Rhodopseudomonas capsulata): tnaA (O30971)
- Salinibacter ruber (strain DSM 13855 / M31): tnaA (Q2S1V4; by sequence model)
- Shewanella sediminis (strain HAW-EB3): tnaA (A8G097; by sequence model)
- Shigella boydii serotype 18 (strain CDC 3083-94 / BS512): tnaA (B2TUR7; by sequence model)
- Shigella flexneri: tnaA (P0A854)
- Shigella flexneri serotype 5b (strain 8401): tnaA (Q0SYP7; by sequence model)
- Symbiobacterium thermophilum (strain DSM 24528 / JCM 14929 / IAM 14863 / T): tnaA1 (P31014); tnaA2 (P31015)
- Vibrio cholerae serotype O1 (strain ATCC 39315 / El Tor Inaba N16961): tnaA (Q9KN05)
- Vibrio cholerae serotype O1 (strain ATCC 39541 / Classical Ogawa 395 / O395): tnaA (A5EYI0; by sequence model)
- Vibrio cholerae serotype O1 (strain M66-2): tnaA (C3LUI5; by sequence model)
- Vibrio parahaemolyticus serotype O3:K6 (strain RIMD 2210633): tnaA (Q87JQ6; by sequence model)
- Vibrio vulnificus (strain CMCP6): tnaA (Q8D5Q4; by sequence model)
- Vibrio vulnificus (strain YJ016): tnaA (Q7MCR1; by sequence model)
- Yersinia enterocolitica serotype O:8 / biotype 1B (strain NCTC 13174 / 8081): tnaA (A1JJH3; by sequence model)

Literature: PMID:16790938, PMID:9551100, PMID:236639

Enzyme classification: EC 4.1.99.1, tryptophanase
Gene Ontology function: GO:0009034 tryptophanase activity
Cross-references: EcoCyc TRYPTOPHAN-RXN; MetaCyc TRYPTOPHAN-RXN; KEGG R00673
Comment: Multi-step reaction: RHEA:42976 + RHEA:40667 + RHEA:40671
Rhea entry RHEA:19553.
